ARHGEF40 (Homo sapiens): relations recorded in Comparative Toxicogenomics Database
Gene-to-gene relations here were derived automatically, often by joining two papers through a shared chemical. They need not mean that one gene acts on the other.

ARHGEF40 has its expression controlled by NOG [PMID 27188386]; PPARA [PMID 19710929]; TGFB1 [PMID 30165855].
ARHGEF40 is affected by 17beta-estradiol [PMID 30165855]; 3,3',4,4',5-pentachlorobiphenyl [PMID 19692669]; Delta(9)-tetrahydrocannabinol [PMID 32103029]; FR900359 [PMID 37730182]; N(alpha)-methyl-L-tryptophan [PMID 31054353]; acrylamide [PMID 32763439]; aflatoxin B1 [PMID 27153756]; all-trans-retinoic acid [PMID 23724009, 23830798]; butanal [PMID 26079696]; caffeine [PMID 35688186]; copper(II) sulfate [PMID 19549813]; cyclosporin A [PMID 20106945, 25562108, 27989131]; dorsomorphin [PMID 27188386]; ozone [PMID 35430440]; p-chloromercuribenzoic acid [PMID 26272509, 27188386]; pirinixic acid [PMID 19710929]; sodium arsenite [PMID 34032870]; sunitinib [PMID 31533062]; tris(2-butoxyethyl) phosphate [PMID 29024780]; urethane [PMID 28818685]; valproic acid [PMID 23179753, 24383497, 25979313, 26272509, 27188386, 28001369].